Text mining of the figure suggests these Homo sapiens genes: BAX, MRE11, RAD50, ATM, ATR, RAD51, FAS

Caption: A concept map of TAT-induced targeted effects. (Created with Biorender.com). The direct ionization by alpha particles induces clustered DNA DSBs, which recruit and activate the ATM/ATR kinase cascade, initiating DNA damage response signaling network. The extent of damage dynamically regulates downstream pathways to determine cellular fate: mild damage activates cell cycle arrest to facilitate DNA repair, while severe damage triggers irreversible cell death via the intrinsic apoptotic pathway. Furthermore, α-particle irradiation specifically activates ASMase, catalyzing sphingomyelin hydrolysis to generate ceramide, which aggregates into lipid rafts, thereby activating the MAPK signaling cascade (e.g., p38/JNK/ERK phosphorylation) to amplify pro-apoptotic signals. The ionization of α-particles induces mitochondrial membrane potential collapse, triggering mitochondrial dysfunction and subsequent calcium overload. Moreover, α-particles provokes endoplasmic reticulum stress and initiates lysosomal-mediated autophagy, forming a coordinated chain of cellular damage responses
Paper: Targeted alpha therapy: a comprehensive analysis of the biological effects from “local-regional-systemic” dimensions. Zhiling Song, et al. Eur J Nucl Med Mol Imaging. 2025 Jun 11;53(1). PMC12660367, F2
Pathway figure: Concept map of TAT-induced targeted effects
